Goshitsusan
KEGG drug D09103

Properties
- Component: Achyranthes root, Cinnamon bark, Peony root, Japanese angelica root, Moutan bark, Peach kernel, Corydalis tuber, Saussurea root

Efficacy
- Analgesic, Emmenagogue

Classification
- Classification of Japanese OTC drugs > Kampo preparations > 78 Kampo formulas (210 formulas)
- Risk category of Japanese OTC drugs > Second-class OTC drugs > TCM formulas > Goshitsusan
- Traditional Chinese Medicine in Japan > Formulas > Formulas for blood > Formulas for removing blood stasis

Cross-references
- PubChem: 96025783
